Butylated Hydroxytoluene
Luidia clathrata, Comparative Toxicogenomics Database, MeSH D002084

Effects on cell and tissue processes:
- Butylated Hydroxytoluene inhibits the reaction [1-methyladenine results in increased oocyte maturation], in Oocytes (PMID 6094288)
